Reaction: diphosphate + Cis-octadec-9-enoyl-[acyl-carrier protein] ((9Z)-n-C18:1) + AMP = (9Z)-octadecenoate + ATP + ACP
Not balanced or not checked.
Compounds:
- diphosphate (MNXM11; chebi:33019), HO7P2, charge -3, SMILES [H]OP(=O)([O-])OP(=O)([O-])[O-]
- Cis-octadec-9-enoyl-[acyl-carrier protein] ((9Z)-n-C18:1) (MNXM146128; biggM:octe9ACP)
- AMP (MNXM728294; chebi:456215), C10H12N5O7P, charge -2, SMILES NC1=NC=NC2=C1N=CN2[C@@H]1O[C@H](COP(=O)([O-])[O-])[C@@H](O)[C@H]1O
- (9Z)-octadecenoate (MNXM1364393; chebi:30823), C18H33O2, charge -1, SMILES CCCCCCCC/C=C\CCCCCCCC(=O)[O-]
- ATP (MNXM3; chebi:30616), C10H12N5O13P3, charge -4, SMILES NC1=NC=NC2=C1N=CN2[C@@H]1O[C@H](COP(=O)([O-])OP(=O)([O-])OP(=O)([O-])[O-])[C@@H](O)[C@H]1O
- ACP (MNXM740696; seedM:cpd11493)

The same reaction in each source database:
- ModelSEED: ATP + ACP + octadecenoate (18:1(9Z)) = PPi + AMP + H+ + cis-octadec-9-enoyl-[acyl-carrier protein] ((9Z)-n-C18:1)

Names: long-chain-fatty-acid-[acyl-carrier-protein] ligase (18:1(9Z)); R_AACP1819ZS

Source identifiers: ModelSEED rxn34740
MetaNetX MNXR180692
